Pathway figure: Scheme of the phenylpropanoid biosynthetic pathway in Medicago truncatula
Paper: Medicago truncatula ABCG10 is a transporter of 4-coumarate and liquiritigenin in the medicarpin biosynthetic pathway. Wanda Biała, et al. J Exp Bot. 2017 Jun 1;68(12):3231-3241. PMC5853973, F1

Caption: Scheme of the phenylpropanoid biosynthetic pathway in Medicago truncatula. The underlined compounds were affected by MtABCG10 silencing. PAL, phenylalanine ammonia-lyase; C4H, cinnamic acid 4-hydroxylase; 4CL, 4-coumarate:CoA ligase; CHS, chalcone synthase; CHR, chalcone reductase; CHI, chalcone isomerase; IFS, isoflavone synthase; HI4’OMT, isoflavone 4’-O-methyltransferase; I2’H, isoflavone 2’-hydroxylase; IFR, isoflavone reductase; VR, vestitone reductase; DMID, 4’-methoxyisoflavanol dehydratase; F3H, flavanone 3 hydroxylase; FNSII, flavanone synthase II; FLS, flavonol synthase. The stages of the PP are presented as biosynthetic blocks, visible on the left side of the scheme.
